Regulon: ArgR regulon
Organism: Shewanella sp ANA-3
Source: RegPrecise 3
Regulator type: Transcription factor
Regulation mode: repressor (activator)
Size: 41 genes in 24 operons
Method: comparative genomics reconstruction; positions are relative to the first gene's start codon
Biological process: Arginine degradation; Arginine biosynthesis
Effector: Arginine
Regulator family: ArgR
Regulator locus tag: Shewana3_3510
Regulog: ArgR - Shewanellaceae

Regulated operons:
Operon argB-argF-argG-argH
  Site: AATGCATAAAGATTCACT at -60 (score 4.9)
  argB (Shewana3_3904): Acetylglutamate kinase (EC 2.7.2.8)
  argF (Shewana3_3903): Ornithine carbamoyltransferase (EC 2.1.3.3)
  argG (Shewana3_3902): Argininosuccinate synthase (EC 6.3.4.5)
  argH (Shewana3_3901): Argininosuccinate lyase (EC 4.3.2.1)
Operon SO1915
  Sites: GATGAATGTTTATTGAGT at -206 (score 4.5); ACTGAATAAATATTAAAA at -61 (score 4.8)
  SO1915 (Shewana3_1690): Serine protease, subtilase family
Operon SO3392
  Sites: TTTGAACAAACATTCAAA at -84 (score 4.5); CTTGAATGATCGTTCAAA at -60 (score 3.9); CTTGAATGCACATTCAAG at -33 (score 4)
  SO3392 (Shewana3_1159): NADH-dependent flavin oxidoreductase, Oye family
Operon argC
  Sites: ACTGATTTTTCAGTCTTT at -357 (score 3.7); ACTGAGTTATTAAGCAGT at -327 (score 4.4); TAAAAATATATATTCACA at -249 (score 4)
  argC (Shewana3_3905): N-acetyl-gamma-glutamyl-phosphate reductase (EC 1.2.1.38)
Operon SO4732
  Site: TTTAAATTCACATTCAGT at -106 (score 4.2)
  SO4732 (Shewana3_4118): Conserved hypothetical protein
Operon argW
  Site: GTTGAATGAAAATGCACC at -99 (score 4.9)
  argW (Shewana3_1062): Predicted arginine uptake transporter, COG3314 family
Operon astB
  Sites: AGTCACTTTTTAATCAAA at -227 (score 4); TATGCATTTATCGTGAAA at -132 (score 3.6); TTTGAATAAATAATAACC at -40 (score 4.1)
  astB (Shewana3_1728): Succinylarginine dihydrolase (EC 3.5.3.23)
Operon aprE
  Site: CATGAGTATTTATTCATT at -190 (score 4.7)
  aprE (Shewana3_1443): Alkaline serine protease
Operon mcp(Arg)
  Site: TTTGAATTTGTATTCAAT at -289 (score 5.1)
  mcp(Arg) (Shewana3_0264): Methyl-accepting chemotaxis protein
Operon argA
  Sites: TTTGAAAATATAAGCACT at -141 (score 4.3); GGTGAATTAAAATGCAAT at -79 (score 5.4)
  argA (Shewana3_3767): N-acetylglutamate synthase (EC 2.3.1.1)
Operon SO1443
  Site: TATGCATATTAATTCAGA at -268 (score 5.2)
  SO1443 (Shewana3_1795): Conserved hypothetical protein
Operon potF-potG-potH-potI
  Sites: TTTGAAATCCCATTCAAT at -376 (score 3.9); ACTGCTTGTTAATGCAAG at -164 (score 4.2)
  potF (Shewana3_3097): Putrescine ABC transporter, substrate-binding protein (TC 3.A.1.11.2)
  potG (Shewana3_3096): Putrescine ABC transporter, ATP-binding protein (TC 3.A.1.11.2)
  potH (Shewana3_3095): Putrescine ABC transporter, permease protein 1 (TC 3.A.1.11.2)
  potI (Shewana3_3094): Putrescine ABC transporter, permease protein 2 (TC 3.A.1.11.2)
Operon ggt2
  Site: AATGAAAATAAATTCAGG at -25 (score 4.7)
  ggt2 (Shewana3_2487): Gamma-glutamyltranspeptidase (EC 2.3.2.2)
Operon speF-potE-SO0312
  Site: TCTGCATTTTTATTCAAA at -742 (score 5.3)
  speF (Shewana3_3871): Ornithine decarboxylase (EC 4.1.1.17)
  potE (Shewana3_3872): Putrescine/proton symporter, putrescine/ornithine antiporter PotE
  SO0312 (Shewana3_3873): Predicted outer membrane porin
Operon pbpG
  Sites: ATTGAATTTTTATTGGTA at -209 (score 4.2); AGTGAATGAAAATTCAGA at -165 (score 5.3)
  pbpG (Shewana3_3292): D-alanyl-D-alanine endopeptidase
Operon ilvG-ilvM-ilvD-ilvA
  Site: AGTGATTATTAAATCACA at -201 (score 4.5)
  ilvG (Shewana3_0356): Acetolactate synthase large subunit (EC 2.2.1.6)
  ilvM (Shewana3_0357): Acetolactate synthase small subunit (EC 2.2.1.6)
  ilvD (Shewana3_0358): Dihydroxy-acid dehydratase (EC 4.2.1.9)
  ilvA (Shewana3_0359): Threonine dehydratase biosynthetic (EC 4.3.1.19)
Operon astC-astA-astD-SO0620
  Sites: ATTGTGTAGTTATTCATA at -307 (score 4.1); TCTGACTAAATATGCTAA at -247 (score 4)
  astC (Shewana3_0610): Acetylornithine aminotransferase (EC 2.6.1.11) / N-succinyl-L,L-diaminopimelate aminotransferase (EC 2.6.1.17) / Succinylornithine transaminase (EC 2.6.1.81)
  astA (Shewana3_0611): Arginine N-succinyltransferase (EC 2.3.1.109)
  astD (Shewana3_0612): Succinylglutamic semialdehyde dehydrogenase (EC 1.2.1.71)
  SO0620 (Shewana3_0613): Conserved hypothetical protein
Operon omp(Arg)
  Sites: AATCACAATTTATTCATT at -468 (score 3.9); TATGCATATTTCTCCATA at -384 (score 3.8); ACTGAATGAAAGTGAATC at -106 (score 3.6)
  omp(Arg) (Shewana3_1958): TonB-dependent receptor
Operon gltB-gltD
  Sites: ATAGAATAACAATTCATT at -360 (score 4.5); TATAAATTTTTATACATC at -339 (score 4); TTTGCAATAAAAATCACT at -314 (score 4.3)
  gltB (Shewana3_3050): Glutamate synthase [NADPH] large chain (EC 1.4.1.13)
  gltD (Shewana3_3051): Glutamate synthase [NADPH] small chain (EC 1.4.1.13)
Operon recN
  Sites: ACTGTATATAAATTCAGT at -71 (score 5.1); ACTGTTTATCAATACAGT at -49 (score 3.7)
  recN (Shewana3_1104): DNA repair protein RecN
Operon argR
  Site: ATTGCATTTTTATTCAGT at -93 (score 5.5)
  argR (Shewana3_3510): Arginine metabolism transcriptional regulator ArgR
Operon SO2753
  Sites: AATGCATTTGCAATCAAC at -444 (score 4.1); AATGCATAAAAATACACT at -172 (score 5)
  SO2753 (Shewana3_2536): Prolyl endopeptidase (EC 3.4.21.26)
Operon artI-artQ-artM
  Sites: AATGAATAAAAAATGATA at -254 (score 4.4); TATGCATTTTTAATCATT at -97 (score 4.8); AAAGCATAATTATTGAAA at -76 (score 4)
  artI (Shewana3_0882): Arginine ABC transporter, substrate-binding protein
  artQ (Shewana3_0881): Arginine ABC transporter, permease protein
  artM (Shewana3_0880): Arginine ABC transporter, ATP-binding protein
Operon SO0762
  Sites: ATTGATTTTAAATAAATA at -234 (score 3.9); ACCGATTAAAAATGCACC at -195 (score 4.1)
  SO0762 (Shewana3_3533): Isochorismate hydrolase (EC 3.3.2.1)
